Organism: Staphylococcus haemolyticus (strain JCSC1435)

Sub-pathway: CoA from (R)-pantothenate
Step 1 of 5: Type II pantothenate kinase, gene coaW (SH0905), UniProt Q4L811, EC 2.7.1.33
  (R)-pantothenate + ATP = (R)-4'-phosphopantothenate + ADP + H(+) [RHEA:16373]
  Location: Cytoplasm
  Function: Catalyzes the phosphorylation of pantothenate (Pan), the first step in CoA biosynthesis.
  Evidence for the pathway: by sequence model
Step 4 of 5: Phosphopantetheine adenylyltransferase, gene coaD (SH1828), UniProt Q4L5D8, EC 2.7.7.3
  (R)-4'-phosphopantetheine + ATP + H(+) = 3'-dephospho-CoA + diphosphate [RHEA:19801]
  Cofactors: Mg(2+)
  Location: Cytoplasm
  Evidence for the pathway: by sequence model
Step 5 of 5: Dephospho-CoA kinase, gene coaE (SH1236), UniProt Q4L730, EC 2.7.1.24
  3'-dephospho-CoA + ATP = ADP + CoA + H(+) [RHEA:18245]
  Location: Cytoplasm
  Function: Catalyzes the phosphorylation of the 3'-hydroxyl group of dephosphocoenzyme A to form coenzyme A.
  Evidence for the pathway: by sequence model

Pathway: coenzyme A biosynthesis (cofactor biosynthesis) in Staphylococcus haemolyticus (strain JCSC1435).
